Organism: Homo sapiens

Complexes listed under this subunit:
Bi4p/Nam2p complex: [this subunit], LARS2 [Compleat; PMID 11142386]

Subunit: MT-CYB